small nucleolar RNA SNORD8/9
KEGG ortholog K27201
Symbol: SNORD8_9

Functional classification:
  KEGG Orthology (KO) > Brite Hierarchies > Protein families: genetic information processing > Spliceosome
  Spliceosome > Splicing related RNAs

Genes in model organisms:
  Homo sapiens (human): SNORD8, SNORD9
  Mus musculus (house mouse): Snord8, Gm23734
  Drosophila melanogaster (fruit fly): Dmel_CR43580
  Caenorhabditis elegans (nematode): KEF34_r01
  Arabidopsis thaliana (thale cress): AT1G08107, AT1G08113
  Rattus norvegicus (rat): 120096388, Snord8

References:
  Ganot P et al. Nucleolar factors direct the 2'-O-ribose methylation and pseudouridylation of U6 spliceosomal RNA. Mol Cell Biol 19:6906-17 (1999) PMID:10490628
  Dieci G et al. Eukaryotic snoRNAs: a paradigm for gene expression flexibility. Genomics 94:83-8 (2009) PMID:19446021
